Published model iRS1563: genome-scale metabolic model of Zea mays

The model has 1785 reactions, 2087 metabolites and 1285 genes. Metabolites by compartment: cytoplasm 1807, plastid 144, mitochondrion 70, peroxisome 61, vacuole 5.
The model file names no subsystems; reactions are grouped by the subsystem or pathway that their identifiers have in BiGG, VMH, KEGG or MetaCyc, so a group may be only a fragment of its pathway.

Subsystems (reactions, genes):
- Reactions with no subsystem: 197, 211
- Transport: 78, 2
- Purine metabolism: 59, 87
- Pyrimidine metabolism: 38, 42
- Fatty acid biosynthesis: 35, 50
- Flavonoid biosynthesis: 35, 89
- Glycine, serine and threonine metabolism: 33, 38
- Steroid biosynthesis: 33, 76
- Cysteine and methionine metabolism: 32, 62
- Carotenoid biosynthesis: 31, 79
- Ubiquinone and other terpenoid-quinone biosynthesis: 30, 44
- Phenylpropanoid biosynthesis: 28, 64
- Biosynthesis of unsaturated fatty acids: 28, 31
- Valine, leucine and isoleucine degradation: 27, 40
- Naphthalene degradation: 26, 32
- Metabolism of xenobiotics by cytochrome P450: 26, 31
- Starch and sucrose metabolism: 24, 27
- Glycolysis / Gluconeogenesis: 24, 51
- Arginine and proline metabolism: 24, 52
- Fatty acid elongation: 24, 55
- Porphyrin and chlorophyll metabolism: 23, 52
- Glycerophospholipid metabolism: 23, 28
- alpha-Linolenic acid metabolism: 23, 31
- Fructose and mannose metabolism: 22, 25
- Tyrosine metabolism: 21, 24
- Tryptophan metabolism: 21, 29
- Phenylalanine metabolism: 21, 19
- Alanine, aspartate and glutamate metabolism: 20, 40
- Diterpenoid biosynthesis: 20, 25
- Pyruvate metabolism: 19, 36
- Pentose phosphate pathway: 19, 21
- Histidine metabolism: 19, 55
- Aminoacyl-tRNA biosynthesis: 19, 25
- Glutathione metabolism: 18, 23
- N-Glycan biosynthesis: 18, 19
- Terpenoid backbone biosynthesis: 18, 49
- Brassinosteroid biosynthesis: 18, 24
- Exchange and demand reactions: 18, 0
- Galactose metabolism: 17, 57
- Glyoxylate and dicarboxylate metabolism: 15, 20
- Ascorbate and aldarate metabolism: 15, 19
- Citrate cycle (TCA cycle): 15, 16
- Phenylalanine, tyrosine and tryptophan biosynthesis: 15, 15
- Pentose and glucuronate interconversions: 14, 38
- Valine, leucine and isoleucine biosynthesis: 14, 19
- Fatty Acid Degradation: 13, 19
- Aminobenzoate degradation: 13, 64
- Sphingolipid metabolism: 13, 21
- Limonene and pinene degradation: 13, 14
- Folate biosynthesis: 12, 10
- Nicotinate and nicotinamide metabolism: 11, 21
- Butanoate metabolism: 11, 29
- Inositol phosphate metabolism: 11, 10
- Ether lipid metabolism: 11, 13
- Chlorocyclohexane and chlorobenzene degradation: 11, 9
- Drug metabolism - other enzymes: 11, 26
- Thiamine metabolism: 10, 10
- Glycerolipid metabolism: 10, 18
- Lysine degradation: 10, 17
- Geraniol degradation: 10, 13
- Caffeine metabolism: 10, 11
- Nitrogen metabolism: 9, 7
- beta-Alanine metabolism: 9, 8
- One carbon pool by folate: 9, 11
- Primary bile acid biosynthesis: 9, 17
- Polycyclic aromatic hydrocarbon degradation: 9, 51
- Glycosphingolipid biosynthesis - lacto and neolacto series: 9, 7
- Pantothenate and CoA biosynthesis: 8, 14
- Lysine biosynthesis: 8, 10
- Steroid hormone biosynthesis: 8, 9
- Amino sugar and nucleotide sugar metabolism: 7, 13
- Riboflavin metabolism: 7, 12
- Vitamin B6 metabolism: 7, 8
- Propanoate metabolism: 7, 6
- Arachidonic acid metabolism: 7, 10
- Fluorobenzoate degradation: 7, 9
- Zeatin biosynthesis: 7, 12
- Carbon fixation in photosynthetic organisms: 6, 14
- Cyanoamino acid metabolism: 6, 31
- Benzoate degradation: 6, 5
- Monoterpenoid biosynthesis: 6, 6
- Tropane, piperidine and pyridine alkaloid biosynthesis: 6, 6
- Selenocompound metabolism: 6, 11
- Isoflavonoid biosynthesis: 6, 7
- Methane metabolism: 5, 5
- Sulfur metabolism: 5, 27
- Caprolactam degradation: 5, 9
- Lipopolysaccharide biosynthesis: 5, 7
- DDT degradation: 5, 8
- Anthocyanin biosynthesis: 5, 10
- Glycosaminoglycan degradation: 5, 7
- Drug metabolism - cytochrome P450: 5, 2
- Biotin metabolism: 4, 4
- Peptidoglycan biosynthesis: 4, 4
- Glycosylphosphatidylinositol (GPI)-anchor biosynthesis: 4, 7
- Lipoic acid metabolism: 4, 8
- Streptomycin biosynthesis: 3, 3
- Taurine and hypotaurine metabolism: 3, 6
- Flavone and flavonol biosynthesis: 3, 4
- Phosphonate and phosphinate metabolism: 3, 5
- Ethylbenzene degradation: 3, 2
- Styrene degradation: 3, 9
- Glycosphingolipid biosynthesis - globo series: 3, 9
- (aminomethyl)phosphonate degradation: 2, 1
- pyruvate fermentation to acetate and lactate I: 2, 1
- Dioxin degradation: 2, 3
- C5-Branched dibasic acid metabolism: 2, 2
- Synthesis and degradation of ketone bodies: 2, 3
- 4-hydroxyphenylacetate degradation: 2, 14
- Retinol metabolism: 2, 0
- Isoquinoline alkaloid biosynthesis: 2, 7
- Linoleic acid metabolism: 2, 2
- Indole alkaloid biosynthesis: 2, 4
- Chloroalkane and chloroalkene degradation: 2, 3
- Glycosphingolipid biosynthesis - ganglio series: 2, 9
- Butirosin and neomycin biosynthesis: 2, 4
- pyruvate fermentation to ethanol II: 1, 13
- D-Glutamine and D-glutamate metabolism: 1, 3
- TCA cycle IV (2-oxoglutarate decarboxylase): 1, 1
- superoxide radicals degradation: 1, 1
- oxalate biosynthesis: 1, 1
- pentose phosphate pathway (oxidative branch) I: 1, 2
- trehalose biosynthesis I: 1, 2
- NAD Metabolism: 1, 9
- Carbon fixation pathways in prokaryotes: 1, 1
- Toluene degradation: 1, 1
- superpathway of (Kdo)2-lipid A biosynthesis: 1, 1
- sedoheptulose bisphosphate bypass: 1, 24
- L-lysine biosynthesis I: 1, 1
- 1,2-propanediol biosynthesis from lactate (engineered): 1, 1
- L-isoleucine degradation I: 1, 1
- Penicillin and cephalosporin biosynthesis: 1, 0
- Stilbenoid, diarylheptanoid and gingerol biosynthesis: 1, 1
- lactose degradation II: 1, 5
- polymethylated kaempferol biosynthesis: 1, 1
- rubber biosynthesis: 1, 1
- acetyl-CoA fermentation to butanoate II: 1, 1
- anaerobic aromatic compound degradation (Thauera aromatica): 1, 1
- unsaturated, even numbered fatty acid beta-oxidation: 1, 2
- superpathway of ergosterol biosynthesis I: 1, 0
- mannitol degradation II: 1, 1
- formaldehyde oxidation II (glutathione-dependent): 1, 1
- ophiobolin F biosynthesis: 1, 0
- Insect hormone biosynthesis: 1, 1
- L-glutamate degradation V (via hydroxyglutarate): 1, 1
- Glucosinolate biosynthesis: 1, 1
- phytyl diphosphate biosynthesis: 1, 1
- Betalain biosynthesis: 1, 2
- Neomycin, kanamycin and gentamicin biosynthesis: 1, 1
- Polyketide sugar unit biosynthesis: 1, 1
- Benzoxazinoid biosynthesis: 1, 4
- D-arabinose degradation II: 1, 1

Biomass reaction Biomass synthesis: 30 ATP + 4.415 a carbohydrate + 0.453 Lignin + 0.079 a lipid + 1.305 Materials + 1.757 Nitrogenous[c]ompounds + 0.339 Organic_acids => Biomass + 30 ADP + 30 Orthophosphate